coenzyme A biosynthesis II (eukaryotic)

Organisms with evidence: Homo sapiens, Arabidopsis thaliana, Saccharomyces cerevisiae, Escherichia coli str. K-12 substr. MG1655
Source: MetaCyc

Identifier: PWY-7851
Synonyms: CoA biosynthesis
Pathway class: Coenzyme A Biosynthesis
Part of: superpathway of coenzyme A biosynthesis III (mammals)
Linked pathways: (R)-4'-phosphopantothenate -> phosphopantothenate biosynthesis I
Expected taxonomic range: Eukaryota
Key reactions: phosphopantothenate--cysteine ligase (ATP)

Summary:
General Background

coenzyme A (CoA) is a cofactor of ubiquitous occurrence in plants, bacteria, and animals needed in a large number of enzymatic reactions central to intermediary metabolism, including the oxidation of fatty acids, carbohydrates, and amino acids. Coenzyme A is the common acyl carrier in prokaryotic and eukaryotic cells required for a multitude of reactions for both biosynthetic and degradative pathways amongst others forming derivatives that are key intermediates in energy metabolism [PMID 16415216].

The biosynthesis of CoA is of equal importance with regard to its recognition as a target for antibacterial drug discovery and to the association of human neurodegenerative disorder with mutations in pantothenate kinase [PMID 15893380].

About This Pathway

CoA is synthesized from (R)-pantothenate in five enzymatic steps. pantothenate kinase / pantetheine kinase first phosphorylates pantothenate to (R)-4'-phosphopantothenate; the enzyme is feedback inhibited by CoA itself, accounting for the primary regulatory mechanism of CoA biosynthesis. The addition of L-cysteine, resulting in the formation of (R)-4'-phosphopantothenoyl-L-cysteine (PPC), is followed by decarboxylation of PPC to 4'-phosphopantetheine. phosphopantetheine adenylyltransferase and ddephospho-CoA kinase finally convert 4'-phosphopantetheine to CoA. All enzymes of this pathway are essential for growth.

The reactions in the biosynthetic route towards CoA are identical in most organisms, although there are differences in the functionality of the involved enzymes. In plants every step is catalyzed by single monofunctional enzymes, whereas in bacteria and mammals bifunctional enzymes are often employed [PMID 16415216].

The conversion of (R)-4'-phosphopantothenoyl-L-cysteine to 4'-phosphopantetheine is catalyzed by phosphopantothenoylcysteine decarboxylase (PPCDC), a unique heterotrimeric enzyme in Saccharomyces cerevisiae. The PPCDC consists of three genes, i.e. YKL088W, YKR072C and YOR054C which although similar in structure are irreplaceable and fulfill distinctive essential functions in the protein complex. Out of the three genes two, i.e. YKR072C and YOR054C are moonlighting proteins which are not only involved as PPCDC subunits in coenzyme A biosynthesis [PMID 19915539] but also known to be inhibitors/negative regulators of the serine/threonine protein phosphatase Ppz1 in yeast [PMID 9636153, 11856338, 15192104]. Hence, this enzyme complex stands as an example of cross-talks between metabolic and signaling pathways indicating the possibility of exerting regulatory influence from one pathway to another [PMID 19915531].

Steps:
1. (R)-4'-phosphopantothenate + L-cysteine + ATP => H+ + (R)-4'-phosphopantothenoyl-L-cysteine + diphosphate + AMP (EC 6.3.2.51; RXN66-555)
   enzyme: phosphopantothenate--cysteine ligase (ATP) [Homo sapiens], encoded by PPCS (Q9HAB8)
   enzyme: phosphopantothenoylcysteine synthetase [Arabidopsis thaliana], encoded by PPCS1 (At1g12350)
   enzyme: phosphopantothenate-cysteine ligase [Saccharomyces cerevisiae], encoded by CAB2 (YIL083C)
2. H+ + (R)-4'-phosphopantothenoyl-L-cysteine => 4'-phosphopantetheine + CO2 (EC 4.1.1.36; P-PANTOCYSDECARB-RXN)
   enzyme: phosphopantothenoylcysteine decarboxylase, gene not recorded
   enzyme: phosphopantothenoylcysteine decarboxylase [Saccharomyces cerevisiae], encoded by CAB3 (YKL088W) + VHS3 (YOR054C) + SIS2 (YKR072C)
   enzyme: phosphopantothenoylcysteine decarboxylase [Homo sapiens], encoded by PPCDC (MDS018)
   enzyme: 4'-phosphopantothenoylcysteine decarboxylase [Escherichia coli], encoded by dfp (b3639); cofactors: FMN; located in cytosol
   enzyme: phosphopantothenoylcysteine decarboxylase [Arabidopsis thaliana], encoded by AtCoaC
3. H+ + 4'-phosphopantetheine + ATP => 3'-dephospho-CoA + diphosphate (EC 2.7.7.3; PANTEPADENYLYLTRAN-RXN)
   enzyme: pantetheine-phosphate adenylyltransferase [Escherichia coli], encoded by coaD (b3634); cofactors: Mg2+; inhibited by coenzyme A (competitive); located in cytosol
   enzyme: 4'-phosphopantetheine adenylyltransferase, gene not recorded
   enzyme: 4'-phosphopantotheine adenylyltransferase [Homo sapiens], encoded by COASY (PSEC0106)
   enzyme: pantetheine-phosphate adenylyltransferase [Saccharomyces cerevisiae], encoded by CAB4 (YGR277C)
   enzyme: 4'-phosphopantotheine adenylyltransferase [Arabidopsis thaliana], encoded by AtCoaD
4. 3'-dephospho-CoA + ATP => coenzyme A + ADP + H+ (EC 2.7.1.24; DEPHOSPHOCOAKIN-RXN)
   enzyme: dephospho-CoA kinase [Saccharomyces cerevisiae], encoded by CAB5 (YDR196C)
   enzyme: dephospho-CoA kinase [Homo sapiens], encoded by COASY (PSEC0106)
   enzyme: dephospho-CoA kinase [Escherichia coli], encoded by coaE (b0103); located in cytosol
   enzyme: dephospho-CoA kinase, gene not recorded
   enzyme: dephospho-CoA kinase [Arabidopsis thaliana], encoded by AtCoaE

Genes (16): PPCS, PPCS1, CAB2, CAB3, VHS3, SIS2, PPCDC, dfp, AtCoaC, coaD, COASY, CAB4, AtCoaD, CAB5, coaE, AtCoaE
